Gene set: BZIP_TRANSCRIPTION_FACTOR_FAMILY
Species: Arabidopsis thaliana
Database: PlantGSEA
Description: bZIP Transcription Factor Family
Collection: other

Genes (70):
- ABF1 (abscisic acid responsive element-binding factor 1)
- ABF2 (abscisic acid responsive elements-binding factor 2)
- ABF3 (abscisic acid responsive elements-binding factor 3)
- ABF4 (ABRE binding factor 4)
- ABI5 (Basic-leucine zipper (bZIP) transcription factor family protein)
- AHBP-1B (bZIP transcription factor family protein)
- AREB3 (ABA-responsive element binding protein 3)
- AT1G06070 (Basic-leucine zipper (bZIP) transcription factor family protein)
- AT1G19490 (Basic-leucine zipper (bZIP) transcription factor family protein)
- AT2G12900 (Basic-leucine zipper (bZIP) transcription factor family protein)
- AT2G13150 (Basic-leucine zipper (bZIP) transcription factor family protein)
- AT2G21230 (Basic-leucine zipper (bZIP) transcription factor family protein)
- AT2G21235 (Basic-leucine zipper (bZIP) transcription factor family protein)
- AT2G24340 (sequence-specific DNA binding transcription factor)
- AT2G31370 (Basic-leucine zipper (bZIP) transcription factor family protein)
- AT2G40620 (Basic-leucine zipper (bZIP) transcription factor family protein)
- AT4G38900 (Basic-leucine zipper (bZIP) transcription factor family protein)
- AT5G07160 (Basic-leucine zipper (bZIP) transcription factor family protein)
- AT5G42910 (Basic-leucine zipper (bZIP) transcription factor family protein)
- AT5G44080 (Basic-leucine zipper (bZIP) transcription factor family protein)
- bZIP (basic leucine-zipper 8)
- bZIP1 (basic leucine-zipper 1)
- bZIP16 (basic region/leucine zipper transcription factor 16)
- BZIP17 (Basic-leucine zipper (bZIP) transcription factor family protein)
- bZIP19 (Basic-leucine zipper (bZIP) transcription factor family protein)
- bZIP2 (basic leucine-zipper 2)
- bZIP23 (Basic-leucine zipper (bZIP) transcription factor family protein)
- BZIP24 (basic leucine zipper 24)
- BZIP25 (basic leucine zipper 25)
- BZIP27 (basic region/leucine zipper motif 27)
- BZIP28 (Basic-leucine zipper (bZIP) transcription factor family protein)
- bZIP3 (basic leucine-zipper 3)
- BZIP34 (Basic-leucine zipper (bZIP) transcription factor family protein)
- bZIP4 (basic leucine-zipper 4)
- bZIP42 (basic leucine-zipper 42)
- bZIP43 (basic leucine-zipper 43)
- bZIP44 (basic leucine-zipper 44)
- bZIP48 (basic leucine-zipper 48)
- BZIP49 (basic region/leucine zipper motif protein 49)
- bZIP5 (basic leucine-zipper 5)
- bZIP52 (basic leucine-zipper 52)
- BZIP53 (basic region/leucine zipper motif 53)
- bZIP58 (basic leucine-zipper 58)
- bZIP6 (basic leucine-zipper 6)
- BZIP60 (basic region/leucine zipper motif 60)
- BZIP61 (Basic-leucine zipper (bZIP) transcription factor family protein)
- bZIP68 (basic region/leucine zipper transcription factor 68)
- bZIP7 (basic leucine-zipper 7)
- bZIP70 (basic leucine-zipper 70)
- BZIP9 (basic leucine zipper 9)
- BZO2H1 (bZIP transcription factor family protein)
- BZO2H3 (bZIP transcription factor family protein)
- DPBF2 (Basic-leucine zipper (bZIP) transcription factor family protein)
- EEL (Basic-leucine zipper (bZIP) transcription factor family protein)
- FD (Basic-leucine zipper (bZIP) transcription factor family protein)
- GBF1 (G-box binding factor 1)
- GBF2 (G-box binding factor 2)
- GBF3 (G-box binding factor 3)
- GBF4 (G-box binding factor 4)
- GBF6 (G-box binding factor 6)
- HY5 (Basic-leucine zipper (bZIP) transcription factor family protein)
- OBF5 (OCS-element binding factor 5)
- PAN (bZIP transcription factor family protein)
- TGA1 (bZIP transcription factor family protein)
- TGA3 (transcription factor TGA3)
- TGA4 (TGACG motif-binding factor 4)
- TGA6 (TGACG motif-binding factor 6)
- TGA7 (bZIP transcription factor family protein)
- TGA9 (bZIP transcription factor family protein)
- VIP1 (VIRE2-interacting protein 1)
